Automatic matches of the figure's words to Homo sapiens gene names (unchecked): AR, CS, SI

Caption: Proposed Reaction Pathway
Paper: Catalytic Dynamic Kinetic Resolutions with N-Heterocyclic Carbenes: Asymmetric Synthesis of Highly Substituted β-Lactones. Daniel T. Cohen, et al. Angew Chem Int Ed Engl. ;51(29):7309-7313. PMC3489928, S4
Pathway figure: Proposed Reaction Pathway
